A human disease entry

[Genes]
(CDGF1) FUT8 (fucosyltransferase 8)
(CDGF2) FCSK (fucose kinase)

[Pathways]
Fructose and mannose metabolism (hsa00051)
N-Glycan biosynthesis (hsa00510)

Name of this disease: Congenital disorder of glycosylation with defective fucosylation
KEGG disease H02451
Category: Inherited metabolic disorder

Congenital disorder of glycosylation with defective fucosylation (CDGF) is a rare inherited metabolic disorder due to abnormalities in fucosylation, which is an enzymatic process of incorporating L-fucose into the N- and O-glycans of proteins or glycolipids. Fucosylation requires both the generation of the donor substrate GDP-fucose and the presence of a set of fucosyltransferases.

[Classification]
Human diseases in ICD-11 classification > 05 Endocrine, nutritional or metabolic diseases > Metabolic disorders > Inborn errors of metabolism > 5C54  Inborn errors of glycosylation or other specified protein modification

[Cross-references]
ICD-11: 5C54.Y
MeSH: D018981
OMIM: 618005 618324

[References]
Ng BG et al. Biallelic Mutations in FUT8 Cause a Congenital Disorder of Glycosylation with Defective Fucosylation. Am J Hum Genet 102:188-195 (2018) PMID:29304374 [CDGF1]
Ng BG et al. Pathogenic Variants in Fucokinase Cause a Congenital Disorder of Glycosylation. Am J Hum Genet 103:1030-1037 (2018) PMID:30503518 [CDGF2]
